Reaction: beta-L-arabinopyranose aldose-ketose-isomerase
KEGG reaction R12991

Equation
beta-L-Arabinopyranose <=> L-Ribulose

Compounds
L-Ribulose (C00508, C5H10O5)
beta-L-Arabinopyranose (C02479, C5H10O5)

Substrate-product pairs
L-Ribulose / beta-L-Arabinopyranose (RC00516)

Enzymes
L-arabinose isomerase (EC 5.3.1.4)

Orthologs
L-arabinose isomerase (araA, K01804): E. coli araA
